Organism: Desulfovibrio magneticus RS-1
Source: RegPrecise 3
Regulator type: Transcription factor
Size: 5 genes in 2 operons
Method: comparative genomics reconstruction; positions are relative to the first gene's start codon

Regulated operons:
- DMR_28400-acrA-acrB-DMR_28430. Site: AAGTGAACACGCGTTAACGC at 32 (score 5.7). Genes: DMR_28400: hypothetical protein; acrA (DMR_28410): efflux transporter, RND family, MFP subunit; acrB (DMR_28420): RND efflux system, inner membrane transporter CmeB; DMR_28430: Transcriptional regulator, MarR family.
- DMR_28390. Site: TTGTGAACCGGTGTTAACTT at -26 (score 5.3). Genes: DMR_28390: TetR family transcriptional regulator.

Regulon: Dbac_0104 regulon
Biological process: Metabolite transport
Regulator family: TetR
Regulator locus tag: DMR_28390
Regulog: Dbac_0104 - Desulfovibrionales
